# Desmethylxanthohumol
KEGG compound C16416

[Properties]
* Formula: C20H20O5
* Exact mass: 340.1311
* Mol weight: 340.37

[Reactions]
* Naringenin chalcone + Dimethylallyl diphosphate <=> Desmethylxanthohumol + Diphosphate (R08003)
* Desmethylxanthohumol + S-Adenosyl-L-methionine <=> Xanthohumol + S-Adenosyl-L-homocysteine (R08004, EC 2.1.1.338)

[Pathways]
* Flavonoid biosynthesis (map00941)

[Classification]
* Lipids > PK  Polyketides > PK12 Flavonoids > PK1212 Chalcones and dihydrochalcones
* Phytochemical compounds > Flavonoids > Flavonoids > Chalcones

[Cross-references]
* CAS: 115063-39-3
* PubChem: 47205714
* ChEBI: 80489
* KNApSAcK: C00035575
* NIKKAJI: J1.068.808F
